Organism: Homo sapiens

Subunits:
V(D)J recombination-activating protein 1 (RAG1, UniProt P15918), EC 3.1.-.-; 6.3.2.-. Catalytic component of the RAG complex, a multiprotein complex that mediates the DNA cleavage phase during V(D)J recombination. V(D)J recombination assembles a diverse repertoire of immunoglobulin and T-cell receptor genes in developing B and T lymphocytes through rearrangement of different V (variable), in some cases D (diversity), and J (joining) gene segments. In the RAG complex, RAG1 mediates the DNA-binding to the conserved recombination signal sequences (RSS) and catalyzes the DNA cleavage activities by introducing a double-strand break between the RSS and the adjacent coding segment. RAG2 is not a catalytic component but is required for all known catalytic activities. DNA cleavage occurs in 2 steps:a first nick is introduced in the top strand immediately upstream of the heptamer, generating a 3'- hydroxyl group that can attack the phosphodiester bond on the opposite strand in a direct transesterification reaction, thereby creating 4 DNA ends:2 hairpin coding ends and 2 blunt, 5'- phosphorylated ends. The chromatin structure plays an essential role in the V(D)J recombination reactions and the presence of histone H3 trimethylated at 'Lys-4' (H3K4me3) stimulates both the nicking and haipinning steps. The RAG complex also plays a role in pre-B cell allelic exclusion, a process leading to expression of a single immunoglobulin heavy chain allele to enforce clonality and monospecific recognition by the B-cell antigen receptor (BCR) expressed on individual B lymphocytes. The introduction of DNA breaks by the RAG complex on one immunoglobulin allele induces ATM-dependent repositioning of the other allele to pericentromeric heterochromatin, preventing accessibility to the RAG complex and recombination of the second allele. In addition to its endonuclease activity, RAG1 also acts as a E3 ubiquitin-protein ligase that mediates monoubiquitination of histone H3. Histone H3 monoubiquitination is required for the joining step of V(D)J recombination. Mediates polyubiquitination of KPNA1
V(D)J recombination-activating protein 2 (RAG2, UniProt P55895). Core component of the RAG complex, a multiprotein complex that mediates the DNA cleavage phase during V(D)J recombination. V(D)J recombination assembles a diverse repertoire of immunoglobulin and T-cell receptor genes in developing B and T-lymphocytes through rearrangement of different V (variable), in some cases D (diversity), and J (joining) gene segments. DNA cleavage by the RAG complex occurs in 2 steps: a first nick is introduced in the top strand immediately upstream of the heptamer, generating a 3'-hydroxyl group that can attack the phosphodiester bond on the opposite strand in a direct transesterification reaction, thereby creating 4 DNA ends: 2 hairpin coding ends and 2 blunt, 5'-phosphorylated ends. The chromatin structure plays an essential role in the V(D)J recombination reactions and the presence of histone H3 trimethylated at 'Lys-4' (H3K4me3) stimulates both the nicking and haipinning steps. The RAG complex also plays a role in pre-B cell allelic exclusion, a process leading to expression of a single immunoglobulin heavy chain allele to enforce clonality and monospecific recognition by the B-cell antigen receptor (BCR) expressed on individual B-lymphocytes. The introduction of DNA breaks by the RAG complex on one immunoglobulin allele induces ATM-dependent repositioning of the other allele to pericentromeric heterochromatin, preventing accessibility to the RAG complex and recombination of the second allele. In the RAG complex, RAG2 is not the catalytic component but is required for all known catalytic activities mediated by RAG1. It probably acts as a sensor of chromatin state that recruits the RAG complex to H3K4me3 (By similarity).

Enzyme or complex: RAG1-RAG2 tetramer complex